Veratridine
Danio rerio, Comparative Toxicogenomics Database, MeSH D014701

Veratridine results in increased expression of mRNA:
- hspb11 (PMID 27029555)

Interactions in context:
- tricaine inhibits the reaction [Veratridine results in increased expression of HSPB11 mRNA] (PMID 27029555)

Effects on cell and tissue processes:
- Veratridine results in decreased muscle structure development, in Embryonic Structures (PMID 27029555)
